Curated chemical-gene interactions, Comparative Toxicogenomics Database
Organism: Rattus norvegicus

Interactions in context:
- the compound inhibits the reaction [Hydrogen Peroxide results in increased expression of CYBA mRNA] (PMID 23270704)
- the compound inhibits the reaction [Hydrogen Peroxide results in increased expression of CYBA protein] (PMID 23270704)
- the compound inhibits the reaction [Hydrogen Peroxide results in increased expression of CYBB mRNA] (PMID 23270704)
- the compound inhibits the reaction [Hydrogen Peroxide results in increased expression of CYBB protein] (PMID 23270704)
- the compound inhibits the reaction [Oxygen deficiency results in increased expression of DDIT3 mRNA] (PMID 22226148)
- the compound inhibits the reaction [Oxygen deficiency results in increased expression of DDIT3 protein] (PMID 22226148)
- the compound inhibits the reaction [Monocrotaline results in increased expression of EDN1 mRNA] (PMID 16225752)
- the compound inhibits the reaction [Monocrotaline results in increased expression of EDN1 protein] (PMID 16225752)
- the compound inhibits the reaction [Oxygen deficiency results in increased expression of EDNRA mRNA] (PMID 23270704)
- the compound inhibits the reaction [Oxygen deficiency results in increased expression of EDNRA protein] (PMID 23270704)
- the compound inhibits the reaction [Oxygen deficiency results in increased expression of EIF2AK3 mRNA] (PMID 22226148, 23270704)
- the compound inhibits the reaction [Oxygen deficiency results in increased expression of EIF2AK3 protein] (PMID 22226148, 23270704)
- the compound inhibits the reaction [Oxygen deficiency results in increased expression of FSHB protein] (PMID 23270704)
- the compound inhibits the reaction [Oxygen deficiency results in decreased expression of GJA1 mRNA] (PMID 23270704)
- the compound inhibits the reaction [Oxygen deficiency results in decreased expression of GJA1 protein] (PMID 23270704)
- the compound inhibits the reaction [Oxygen deficiency results in increased expression of HSPA5 mRNA] (PMID 22226148)
- the compound inhibits the reaction [Oxygen deficiency results in increased expression of HSPA5 protein] (PMID 22226148)
- the compound inhibits the reaction [Oxygen deficiency results in increased expression of LHB protein] (PMID 23270704)
- the compound inhibits the reaction [Oxygen deficiency results in increased expression of MMP9 mRNA] (PMID 23270704)
- the compound inhibits the reaction [Oxygen deficiency results in increased expression of MMP9 protein] (PMID 23270704)
- the compound inhibits the reaction [Hydrogen Peroxide results in increased expression of NCF1 mRNA] (PMID 23270704)
- the compound inhibits the reaction [Hydrogen Peroxide results in increased expression of NCF1 protein] (PMID 23270704)
- the compound inhibits the reaction [Monocrotaline results in increased expression of NOS2 mRNA] (PMID 16225752)
- the compound inhibits the reaction [Monocrotaline results in decreased activity of NOS3 protein] (PMID 16225752)
- the compound inhibits the reaction [Monocrotaline results in increased expression of NOS3 mRNA] (PMID 16225752)
- the compound inhibits the reaction [Oxygen deficiency results in increased expression of SHC1 mRNA] (PMID 23270704)
- the compound inhibits the reaction [Oxygen deficiency results in increased expression of SHC1 protein] (PMID 23270704)
- the compound inhibits the reaction [Hydrogen Peroxide deficiency results in decreased expression of STAR protein] (PMID 23270704)
- the compound inhibits the reaction [Oxygen deficiency results in decreased expression of STAR mRNA] (PMID 22226148, 23270704)
- the compound inhibits the reaction [Oxygen deficiency results in decreased expression of STAR protein] (PMID 22226148, 23270704)

Compound: 4-chlorobenzyltetrahydroberberine (MeSH C400084)
